8-methyl-1,3,8-trichlorodibenzofuran
Homo sapiens, Comparative Toxicogenomics Database, MeSH C111836

8-methyl-1,3,8-trichlorodibenzofuran results in increased expression of protein:
- CDKN1A (PMID 12203118)
